Organism: Homo sapiens

Steps (the source gives no order; links and order are inferred where one step's product is used by another):

(1) Complex assembly
Inputs: Retinoids + RXR (RXRA) + RAR (RARA)
Outputs: RXR/RAR/Retinoid
Location: nucleus
Where:
  Retinoids = any of 9cisRA, tRA
  RXR/RAR/Retinoid = complex of RAR (RARA) {active}, RXR (RXRA) {active}, Retinoids
Leads to: step 2

(2) Gene expression
Positive regulators: RXR/RAR/Retinoid [nucleus]

Members (2): RARA, RXRA

Pathway: degradation of the rar and rxr by the proteasome
BioCarta (as imported by the Pathway Interaction Database) rarpathway